Target: hydroxysteroid 11-beta dehydrogenase 1
Class: enzyme
Family: Oxidoreductases
Genes: human HSD11B1; mouse Hsd11b1; rat Hsd11b1

Ligands:
- ABT-384 (inhibitor, inhibition, selective; pKi 8.1; human; PMID 16996734)
- AZD4017 (inhibitor, inhibition; pIC50 8.7; human; PMID 22691057)
- AZD8329 (inhibitor, inhibition; pIC50 8.1; human)
- BMS-823778 (inhibitor, inhibition, selective; pIC50 8.6; human; PMID 30613321)
- INCB13739 (inhibitor, inhibition; pIC50 8.5; human; PMID 35537608)
- UE2343 (inhibitor, inhibition, selective; pIC50 7.6; human; PMID 28012176)
- enoxolone (inhibitor, inhibition; pIC50 7.9; human; PMID 18653260)
- enoxolone (inhibitor, inhibition; pIC50 7.5; human; PMID 25590374)
- enoxolone (inhibitor, inhibition; pIC50 7.1; rat; PMID 19914836)